Organism: Homo sapiens
Source: CellTypist, cell subtype

Members (6):
- C1QA, CX3CR1, FCGR3A, HES4, MS4A7, TRBV10-2

Category: Non-classical monocytes